References for The Campylobacter jejuni Major Outer Membrane Porin (MomP) Family (TC 1.B.31)

Bolla, J.M., N. Saint, G. Labesse, J.M. Pagès, and C. Dumas. (2004). Crystallization and preliminary crystallographic studies of MOMP (major outer membrane protein) from Campylobacter jejuni. Acta Crystallogr D Biol Crystallogr 60: 2349-2351.
Dé, E., M. Jullien, G. Labesse, J.M. Pagès, G. Molle, and J.M. Bolla. (2000). MOMP (major outer membrane protein) of Campylobacter jejuni; a versatile pore-forming protein. FEBS Lett. 469: 93-97.
Dhanasekar, N.N., S. Aliouane, M. Winterhalter, J.M. Pagès, and J.M. Bolla. (2017). Peptide translocation across MOMP, the major outer membrane channel from Campylobacter jejuni. Biochem Biophys Rep 11: 79-83.
Mohan, V. and I. Habib. (2019). Multilocus sequence typing (MLST), porA and flaA typing of Campylobacter jejuni isolated from cats attending a veterinary clinic. BMC Res Notes 12: 76.
Vanmarsenille, C., I. Díaz Del Olmo, J. Elseviers, G. Hassanzadeh Ghassabeh, K. Moonens, D. Vertommen, A. Martel, F. Haesebrouck, F. Pasmans, J.P. Hernalsteens, and H. De Greve. (2017). Nanobodies targeting conserved epitopes on the major outer membrane protein of Campylobacter as potential tools for control of Campylobacter colonization. Vet Res 48: 86.
Zhuang, J., A. Engel, J-M. Pages, and J.M. Bolla (1997). The Campylobacter jejuni porin trimers pack into different lattice types when reconstituted in the presence of lipid. Eur. J. Biochem. 244: 575-579.